Salvage pathways for nucleotides in an organism that the file does not name
Subsystem of OptFlux repository model iMA871, a genome-scale metabolic model of an organism that the file does not name. It holds 21 reactions and 8 genes.

- ITP_C10H15N4O14P3 + AMP_C10H14N5O7P <-> ADP_C10H15N5O10P2 + IDP_C10H14N4O11P2 in the mitochondria. Adenylate kinase (EC 2.7.4.3), encoded by g46678 or g56109.
- GTP_C10H16N5O14P3 + AMP_C10H14N5O7P <-> ADP_C10H15N5O10P2 + GDP_C10H15N5O11P2 in the mitochondria. Adenylate kinase (EC 2.7.4.3), encoded by g46678 or g56109.
- ATP_C10H16N5O13P3 + AMP_C10H14N5O7P <-> 2 ADP_C10H15N5O10P2 in the mitochondria. Adenylate kinase (EC 2.7.4.3), encoded by g46678 or g56109.
- 5-Phospho-alpha-D-ribose 1-diphosphate_C5H13O14P3 + Hypoxanthine_C5H4N4O -> IMP_C10H13N4O8P + Pyrophosphate_H4O7P2 in the cytoplasm. Hypoxanthine phosphoribosyltransferase (EC 2.4.2.8), encoded by g210854.
- 5-Phospho-alpha-D-ribose 1-diphosphate_C5H13O14P3 + Guanine_C5H5N5O -> GMP_C10H14N5O8P + Pyrophosphate_H4O7P2 in the cytoplasm. Hypoxanthine phosphoribosyltransferase (EC 2.4.2.8), encoded by g210854.
- 5-Phospho-alpha-D-ribose 1-diphosphate_C5H13O14P3 + Adenine_C5H5N5 -> AMP_C10H14N5O7P + Pyrophosphate_H4O7P2 in the cytoplasm. Adenine phosphoribosyltransferase (EC 2.4.2.7), encoded by g54445.
- 5-Phospho-alpha-D-ribose 1-diphosphate_C5H13O14P3 + Xanthine_C5H4N4O2 -> Xanthosine 5'-phosphate_C10H13N4O9P + Pyrophosphate_H4O7P2 in the cytoplasm. Xanthine-guanine phosphoribosyltransferase (EC 2.4.2.22), encoded by g210854.
- 5-Phospho-alpha-D-ribose 1-diphosphate_C5H13O14P3 + H2O_H2O -> 5-Phosphoribosyl monophosphate + Orthophosphate_H3O4P in the cytoplasm. Non Enz, no gene assigned.
- H2O_H2O + 5-Phosphoribosyl monophosphate -> Orthophosphate_H3O4P + D-Ribose 1-phosphate_C5H11O8P in the cytoplasm. Non Enz, no gene assigned.
- D-Ribose 1-phosphate_C5H11O8P + Adenine_C5H5N5 -> Orthophosphate_H3O4P + Adenosine_C10H13N5O4 in the cytoplasm. Purine nucleotide phosphorylase, xanthosine phosphorylase (EC 2.4.2.1), no gene assigned.
- ATP_C10H16N5O13P3 + Adenosine_C10H13N5O4 -> AMP_C10H14N5O7P + ADP_C10H15N5O10P2 in the cytoplasm. Adenosine kinase (EC 2.7.1.20), encoded by g214022.
- Guanine_C5H5N5O + D-Ribose 1-phosphate_C5H11O8P -> Orthophosphate_H3O4P + Guanosine_C10H13N5O5 in the cytoplasm. Purine nucleotide phosphorylase, xanthosine phosphorylase (EC 2.4.2.1), no gene assigned.
- Guanosine_C10H13N5O5 + ATP_C10H16N5O13P3 -> GMP_C10H14N5O8P + ADP_C10H15N5O10P2 in the cytoplasm. Inosine kinase (EC 2.7.1.73), no gene assigned.
- ATP_C10H16N5O13P3 -> 3',5'-Cyclic AMP_C10H12N5O6P + Pyrophosphate_H4O7P2 in the cytoplasm. Adenylate cyclase (EC 4.6.1.1), encoded by g178015.
- 3',5'-Cyclic AMP_C10H12N5O6P -> AMP_C10H14N5O7P in the cytoplasm. 3',5'-cyclic-nucleotide phosphodiesterase (EC 3.1.4.17), encoded by g36176 or g195992.
- ATP_C10H16N5O13P3 + Inosine_C10H12N4O5 -> IMP_C10H13N4O8P + ADP_C10H15N5O10P2 in the cytoplasm. Inosine kinase (EC 2.7.1.73), no gene assigned.
- 3',5'-Cyclic IMP_C10H11N4O7P -> IMP_C10H13N4O8P in the cytoplasm. 3',5'-cyclic-nucleotide phosphodiesterase (EC 3.1.4.17), encoded by g36176 or g195992.
- 3',5'-Cyclic GMP_C10H12N5O7P -> GMP_C10H14N5O8P in the cytoplasm. 3',5'-cyclic-nucleotide phosphodiesterase, low affinity (EC 3.1.4.17), encoded by g36176 or g195992.
- 3',5'-Cyclic dAMP_C10H12N5O5P -> dAMP_C10H14N5O6P in the cytoplasm. 3',5'-cyclic-nucleotide phosphodiesterase (EC 3.1.4.17), encoded by g36176 or g195992.
- 3',5'-Cyclic CMP_C9H12N3O7P -> CMP_C9H14N3O8P in the cytoplasm. 3',5'-cyclic-nucleotide phosphodiesterase, low affinity (EC 3.1.4.17), encoded by g36176 or g195992.
- 3',5'-Cyclic AMP_C10H12N5O6P -> AMP_C10H14N5O7P in the extracellular. 3',5'-cyclic-nucleotide phosphodiesterase (EC 3.1.4.17), encoded by g36176 or g195992.